Organism: Mus musculus
Source: MouseCyc (gene list; steps from MetaCyc)

Reactions in order:
1. H2O + creatinine => creatine (EC 3.5.2.10)
2. H2O + creatine => urea + sarcosine (EC 3.5.3.3)
3. dioxygen + H2O + sarcosine => glycine + formaldehyde + hydrogen peroxide (EC 1.5.3.1)
4. sarcosine + H2O + an oxidized electron-transfer flavoprotein + H+ => glycine + formaldehyde + a reduced electron-transfer flavoprotein (EC 1.5.8.3)
   follows step 2

Genes (2): Sardh, Pipox

The pathway described above is: creatinine degradation I

Identifier: CRNFORCAT-PWY
Synonyms: creatinine catabolism
Pathway class: Creatinine Degradation
Expected taxonomic range: Bacteria
